References for The Septin (Septin) Family (TC 8.A.251)

Meseroll, R.A., P. Occhipinti, and A.S. Gladfelter. (2013). Septin phosphorylation and coiled-coil domains function in cell and septin ring morphology in the filamentous fungus Ashbya gossypii. Eukaryot. Cell. 12: 182-193.
Perry, J.A., M.E. Werner, S. Omi, B.W. Heck, P.S. Maddox, M. Mavrakis, and A.S. Maddox. (2025). Animal septins contain functional transmembrane domains. Curr. Biol. 35: 1910-1917.e5.